Reaction: (R)-normetanephrine [side 1] = (R)-normetanephrine [side 2]
Mass and charge balanced. Transport between compartments.
Compounds:
- (R)-normetanephrine (MNXM734923; chebi:189645), C9H14NO3, charge 1, SMILES COC1=C(O)C=CC([C@@H](O)C[NH3+])=C1

The same reaction in each source database:
- BiGG: L-Normetanephrine [model boundary] = L-Normetanephrine [extracellular]
- BiGG: L-Normetanephrine [cytosol] = L-Normetanephrine [extracellular]
- VMH: L-Normetanephrine [extracellular] => L-Normetanephrine [cytosol]

Names: L-Normetanephrine exchange; Transport of L-Normetanephrine

Source identifiers: BiGG EX_normete__L_e, BiGG NORMETEt, VMH NORMETEt
MetaNetX MNXR143046
